MNXR149823: acetyl-phosphate trimethylamine:thioredoxin disulfide oxidoreductase (N,N,N-trimethylglycine-forming)

Reaction: trimethylamine (MNXM1094294) + acetyl phosphate (MNXM280) + Thioredoxin disulfide (MNXM729077) + H2O (WATER) = H(+) (MNXM1) + glycine betaine (MNXM289) + Thioredoxin (MNXM741334) + phosphate (MNXM9)
Mass and charge balanced.
Compounds:
- trimethylamine (MNXM1094294; chebi:58389), C3H10N, charge 1, SMILES C[NH+](C)C
- acetyl phosphate (MNXM280; chebi:22191), C2H3O5P, charge -2, SMILES CC(=O)OP(=O)([O-])[O-]
- Thioredoxin disulfide (MNXM729077; keggC:C00343), C10H12N4O4S2*4, charge 0, SMILES [*]N[C@H]1CSSC[C@@H](C([*])=O)NC(=O)[C@H]([*])NC(=O)[C@H]([*])NC1=O
- H2O (WATER; mnx:WATER), H2O, charge 0, SMILES [H]O[H]
- H(+) (MNXM1; mnx:PROTON), H, charge 1, SMILES [H+]
- glycine betaine (MNXM289; chebi:17750), C5H11NO2, charge 0, SMILES C[N+](C)(C)CC(=O)[O-]
- Thioredoxin (MNXM741334; keggC:C00342), C10H14N4O4S2*4, charge 0, SMILES [*]N[C@@H](CS)C(=O)N[C@@H]([*])C(=O)N[C@@H]([*])C(=O)N[C@@H](CS)C([*])=O
- phosphate (MNXM9; chebi:43474), HO4P, charge -2, SMILES [H]OP(=O)([O-])[O-]
EC numbers: 1.21.4.4 (betaine reductase)

The same reaction in each source database:
- KEGG R07228 (acetyl-phosphate trimethylamine:thioredoxin disulfide oxidoreductase (N,N,N-trimethylglycine-forming)): Acetyl phosphate + Trimethylamine + Thioredoxin disulfide + H2O <=> Betaine + Orthophosphate + Thioredoxin
